# ybeZYX-lnt

Organism: Escherichia coli K-12 MG1655
Source: RegulonDB 14.5
Location: 689343-693378, reverse strand
Promoter sequences: the transcription start is the capital letter

Genes in order:
1. ybeZ (b0660): PhoH-like protein
2. ybeY (b0659): endoribonuclease YbeY
3. ybeX (b0658): CorC-HlyC family protein YbeX
4. lnt (b0657): apolipoprotein N-acyltransferase

Transcription units:
- ybeX, lnt. Weak evidence.
- ybeZ, ybeY. Weak evidence.
- ybeZ, ybeY, ybeX, lnt, from promoter ybeZp (sigma32), start -91 from ybeZ, sequence tctcaggcctgccgttccggtgggccttgttttttctctctttatccccatctttattgcAatgcttgcgcctttttcctg. Weak evidence, PMID 16818608.
